MNXR196780: pelargonidin 3-O-glucoside 5-O-glucosyltransferase (vanilloyl-glucose)

Reaction: Pelargonidin 3-glucoside (MNXM1368464) + 1-O-(4-hydroxy-3-methoxybenzoyl)-beta-D-glucose (MNXM97184) = Pelargonin (MNXM1371951) + H(+) (MNXM1) + vanillate (MNXM982)
Mass and charge balanced.
Compounds:
- Pelargonidin 3-glucoside (MNXM1368464; seedM:cpd08919), C21H20O10, charge 0, SMILES O=C1C=C(O)C=C2OC(C3=CC=C(O)C=C3)=C(O[C@@H]3O[C@H](CO)[C@@H](O)[C@H](O)[C@H]3O)C=C12
- 1-O-(4-hydroxy-3-methoxybenzoyl)-beta-D-glucose (MNXM97184; chebi:71512), C14H18O9, charge 0, SMILES COC1=C(O)C=CC(C(=O)O[C@@H]2O[C@H](CO)[C@@H](O)[C@H](O)[C@H]2O)=C1
- Pelargonin (MNXM1371951; seedM:cpd05630), C27H30O15, charge 0, SMILES O=C1C=C2OC(C3=CC=C(O)C=C3)=C(O[C@@H]3O[C@H](CO)[C@@H](O)[C@H](O)[C@H]3O)C=C2C(O[C@@H]2O[C@H](CO)[C@@H](O)[C@H](O)[C@H]2O)=C1
- H(+) (MNXM1; mnx:PROTON), H, charge 1, SMILES [H+]
- vanillate (MNXM982; chebi:16632), C8H7O4, charge -1, SMILES COC1=C(O)C=CC(C(=O)[O-])=C1

The same reaction in each source database:
- ModelSEED rxn48416 (pelargonidin 3-O-glucoside 5-O-glucosyltransferase (vanilloyl-glucose)): Pelargonidin 3-glucoside + 1-O-Vanilloyl-beta-D-glucose = H+ + Vanillate + pelargonidin-3,5-diglucoside
